MNXR191981: Mannose-6-phosphate transport via phosphate antiport

Reaction: alpha-D-mannose 6-phosphate (MNXM1364108) [side 1] + 2 phosphate (MNXM9) [side 2] = alpha-D-mannose 6-phosphate (MNXM1364108) [side 2] + 2 phosphate (MNXM9) [side 1]
Mass and charge balanced. Transport between compartments.
Compounds:
- alpha-D-mannose 6-phosphate (MNXM1364108; chebi:60332), C6H11O9P, charge -2, SMILES O=P([O-])([O-])OC[C@H]1O[C@H](O)[C@@H](O)[C@@H](O)[C@@H]1O
- phosphate (MNXM9; chebi:43474), HO4P, charge -2, SMILES [H]OP(=O)([O-])[O-]

The same reaction in each source database:
- BiGG MAN6Pt6_2 (Mannose-6-phosphate transport via phosphate antiport): D-Mannose 6-phosphate [cytosol] + 2 Phosphate [extracellular] = 2 Phosphate [cytosol] + D-Mannose 6-phosphate [extracellular]
- BiGG MAN6Pt6_2pp (Mannose-6-phosphate transport via phosphate antiport (periplasm)): D-Mannose 6-phosphate [cytosol] + 2 Phosphate [periplasm] = 2 Phosphate [cytosol] + D-Mannose 6-phosphate [periplasm]
- ModelSEED rxn08879 (Mannose-6-phosphate transport via phosphate antiport (periplasm); Mannose-6-phosphate transport via phosphate antiport): 2 Phosphate [inside] + D-mannose-6-phosphate [outside] = 2 Phosphate [outside] + D-mannose-6-phosphate [inside]
- ModelSEED rxn10187 (Mannose-6-phosphate transport via phosphate antiport; MAN6Pt6_2): 2 Phosphate [inside] + D-mannose-6-phosphate [outside] = 2 Phosphate [outside] + D-mannose-6-phosphate [inside]
